Reaction: L-threonine [side 1] + Na(+) [side 1] + L-citrulline [side 2] = L-threonine [side 2] + Na(+) [side 2] + L-citrulline [side 1]
Mass and charge balanced. Transport between compartments.
Compounds:
- L-threonine (MNXM142; chebi:57926), C4H9NO3, charge 0, SMILES C[C@@H](O)[C@H]([NH3+])C(=O)[O-]
- Na(+) (MNXM27; chebi:29101), Na, charge 1, SMILES [Na+]
- L-citrulline (MNXM732471; chebi:57743), C6H13N3O3, charge 0, SMILES NC(=O)NCCC[C@H]([NH3+])C(=O)[O-]

The same reaction in each source database:
- BiGG: Sodium [cytosol] + L-Threonine [cytosol] + L-Citrulline [extracellular] = L-Citrulline [cytosol] + Sodium [extracellular] + L-Threonine [extracellular]

Names: Y+LAT2 Utilized transport

Source identifiers: BiGG r1981
MetaNetX MNXR105892
